MYOM2 (myomesin 2)
Homo sapiens, PhosphoSitePlus regulatory sites

Protein type: Contractile; Cytoskeletal
UniProt: P54296

Modified sites with a known effect (1):
- S76 phosphorylation: RVCAKRVsTQEDEEQ | function: molecular association, regulation | process: cytoskeletal reorganization | protein binding: MYH1 (induced) | note: binding of myomesin 2 adjacent to the amino-terminal domain Mp1, to myosin rod (MYH1) | PMID 9529381
